Lactoferrin (LF) against CKD
Kidney protective potential of lactoferrin: pharmacological insights and therapeutic advances. Md. Sarwar Zahan, et al. Korean J Physiol Pharmacol. 2022 Jan 1;26(1):1-13. PMC8723984, F3

LF induces autophagy by activating AMPK and inhibiting the Akt/mTOR pathway. Hydrogen peroxide (H2O2) causes oxidative stress-induced cell death and apoptosis. LF inhibits cell death and apoptosis by augmenting autophagy and reducing caspase-3. Folic acid induces kidney fibrosis, and LF prevents that by inhibiting apoptosis and inducing autophagy. TGF-β1 induces fibrosis by increasing the expression of PAI-1, CTGF, and collagen-1, and LF inhibits fibrosis by decreasing their expression. A high fat and salt condition promotes inflammation leading to kidney damage. LF inhibits inflammation and protects against kidney damage by reducing inflammatory cytokines. AKT, protein kinase B; AMPK, AMP-activated protein kinase; Bax, BCL2 associated X; CKD, chronic kidney disease; Col1, collagen 1; CTGF, connective tissue growth factor; IL, interleukin; LC3, light chain 3; MCP-1, monocyte chemoattractant protein-1; mTOR, mechanistic target of rapamycin; PAI-1, plasminogen activator inhibitor-1; TGF-β1, transforming growth factor beta 1; α-SMA, alpha-smooth muscle actin.

Possible Homo sapiens genes, matched automatically to the figure's text: BAX, MTOR, AKT1, TGFB1, CCN2, SERPINE1, CCL2, IL6
